Organism: Helicobacter pylori (strain Shi470)

Member: Phosphate acyltransferase, gene plsX (HPSH_01030), UniProt B2US31, EC 2.3.1.274
  a fatty acyl-[ACP] + phosphate = an acyl phosphate + holo-[ACP] [RHEA:42292]
  Location: Cytoplasm
  Function: Catalyzes the reversible formation of acyl-phosphate (acyl-PO(4)) from acyl-[acyl-carrier-protein] (acyl-ACP). This enzyme utilizes acyl-ACP as fatty acyl donor, but not acyl-CoA.
  Evidence for the pathway: by sequence model

Pathway: phospholipid metabolism (lipid metabolism) in Helicobacter pylori (strain Shi470).
